TRNA-queuosine biosynthesis in Buchnera aphidicola subsp. Acyrthosiphon pisum (strain APS) (Acyrthosiphon pisum symbiotic bacterium)

Class: tRNA modification

Member: S-adenosylmethionine:tRNA ribosyltransferase-isomerase, gene queA (BU132), UniProt P57232, EC 2.4.99.17
  7-aminomethyl-7-carbaguanosine(34) in tRNA + S-adenosyl-L-methionine = epoxyqueuosine(34) in tRNA + adenine + L-methionine + 2 H(+) [RHEA:32155]
  Location: Cytoplasm
  Evidence for the pathway: by sequence model
Member: Queuine tRNA-ribosyltransferase, gene tgt (BU133), UniProt P57233, EC 2.4.2.29
  7-aminomethyl-7-carbaguanine + guanosine(34) in tRNA = 7-aminomethyl-7-carbaguanosine(34) in tRNA + guanine [RHEA:24104]
  Cofactors: Zn(2+)
  Evidence for the pathway: by sequence model
